Text mining of the figure suggests these Homo sapiens genes: PEF1, PEX6, PEX13, PEX5, PEX7

Caption: Working model for the role of peroxisomes in fungal infection. During infection, lipid bodies in fungal conidia are mobilized by the Pmk1‐mitogen‐activated protein kinase (Pmk1‐MAPK) signalling pathway and cyclic adenosine monophosphate/protein kinase A (cAMP/PKA) signalling pathway. After lipolysis, lipid bodies are degraded into fatty acids and glycerol. Fatty acids can induce the peroxisomal fission process, through which the peroxisomal number is rapidly increased. After peroxisome biogenesis and the peroxisomal protein import process, the newly formed peroxisomes become mature. Then, fatty acids can be degraded by peroxisomal β‐oxidation. The main product of fatty acid oxidation is acetyl‐coenzyme A (acetyl‐CoA), which can be used by the glyoxylate cycle for structural and nutrient material during host infection. When fatty acids are consumed, the peroxisomes are degraded by the pexophagy process.
Paper: Peroxisomal fission is induced during appressorium formation and is required for full virulence of the rice blast fungus. Xiao‐Lin Chen, et al. Mol Plant Pathol. 2017 Feb;18(2):222-237. PMC6638267, F8
Pathway figure: Working model for the role of peroxisomes in fungal infection
